# Myelin Proteolipid Protein (MPLP)
Organism: Homo sapiens
Source: TCDB, family

Members (2):
- B1B1G6, PLP1